Text mining of the figure suggests these Mus musculus genes: Tfeb, Mtor, Pd

Caption: Translational relevance assessment of gene expression changes at 13 and 90 dpi after striatal injection of α‐syn PFFs. The PD map (https://pdmap.uni.lu/minerva/) was used to extract pathways from human databases (first 4 columns) and from the DEG datasets of this study (two last columns). The percentages in each row give the proportion of genes in each pathway that were found as DEGs in each dataset that were mapped. There were strong similarities between human PD gene expression changes and those found in the α‐syn seeding/spreading model. See main text for details
Paper: Neurodegeneration and neuroinflammation are linked, but independent of alpha‐synuclein inclusions, in a seeding/spreading mouse model of Parkinson's disease. Pierre Garcia, et al. Glia. 2022 May;70(5):935-960. PMC9305192, F9
Pathway figure: Neurodegeneration and neuroinflammation are linked, but independent of alpha‐synuclein inclusions, in a seeding/spreading mouse model of Parkinson's disease
